This figure displays the dose-dependent effects of ozone therapy on cellular pathways
Challenges of Ozone Therapy in Periodontal Regeneration: A Narrative Review and Possible Therapeutic Improvements. Nada Tawfig Hashim, et al. Curr Issues Mol Biol. 2025 Oct;47(10). PMC12564540, F6

This figure displays the dose-dependent effects of ozone therapy on cellular pathways. At high concentrations (left panel), ozone generates excessive reactive oxygen species (ROS), leading to H2O2 accumulation, impaired mitochondrial function, and depletion of antioxidants such as ascorbate (Asa), glutathione (GSH), and superoxide dismutase (SOD). This imbalance promotes oxidative stress and cellular injury. At low concentrations (right panel), mild ROS/electrophile signaling activates the Nrf2–Keap1 pathway. Nrf2 is released from Keap1, translocates into the nucleus, and binds to the antioxidant response element (ARE), driving transcription of cytoprotective proteins and enhancing antioxidant defense. Black solid arrows = progression of signaling events or molecular processes. Red downward arrow = inhibition or depletion of antioxidant defenses. Dashed arrow = nuclear translocation of Nrf2. Created with Biorender.com
